acylsucrose biosynthesis (Solanum habrochaites) (MetaCyc pathway; reactions matched in BKMS-react)

1. 4-(3-methylbutanoyl)sucrose + (2S)-2-methylbutanoyl-CoA = 3-(2-methylbutanoyl)-4-(3-methylbutanoyl)sucrose + coenzyme A
   enzyme:  (EC 2.3.1)
   note: natural substrates
   ids: MetaCyc RXN18C3-31
2. 4-(3-methylbutanoyl)sucrose + 3-methylbutanoyl-CoA = 2,4-di(3-methylbutanoyl)sucrose + coenzyme A
   enzyme:  (EC 2.3.1)
   note: natural substrates
   ids: MetaCyc RXN18C3-42
3. 3-(2-methylbutanoyl)-4-(3-methylbutanoyl)sucrose + 3-methylbutanoyl-CoA = 3-(2-methylbutanoyl)-3,4-di(3-methylbutanoyl)sucrose + coenzyme A
   enzyme:  (EC 2.3.1)
   note: natural substrates
   ids: MetaCyc RXN18C3-34
4. 3-(2-methylbutanoyl)-3,4-di(3-methylbutanoyl)sucrose + 3-methylbutanoyl-CoA = 3-(2-methylbutanoyl)-1,3,4-tri(isovaleryl)sucrose + coenzyme A
   enzyme:  (EC 2.3.1)
   note: natural substrates
   ids: MetaCyc RXN18C3-46
5. 3-(2-methylbutanoyl)-4-(3-methylbutanoyl)sucrose + lauroyl-CoA = 3'-dodecanoyl-3-(2-methylbutanoyl)-4-(3-methylbutanoyl)sucrose + coenzyme A
   enzyme:  (EC 2.3.1)
   note: natural substrates
   ids: MetaCyc RXN18C3-44
6. 3'-dodecanoyl-3-(2-methylbutanoyl)-4-(3-methylbutanoyl)sucrose + acetyl-CoA = 2-acetyl-3'-dodecanoyl-3-(2-methylbutanoyl)-4-(3-methylbutanoyl)sucrose + coenzyme A
   enzyme:  (EC 2.3.1)
   note: natural substrates
   ids: MetaCyc RXN18C3-45
Gene names in square brackets are Swiss-Prot proteins with that EC number.